Automatic matches of the figure's words to Homo sapiens gene names (unchecked): TAM, JAG1, DLL4
Automatic matches of the figure's words to Mus musculus gene names (unchecked): Caf, Jag1, Dll4

Caption: Spectrum, or phenotypic continuum of dynamic, cancer-relevant processes promoted by Notch signalling that result in various aspects of tumour cell plasticity. The transgression between epithelial and mesenchymal states, also towards increased stemness, represents a dynamic process that is influenced by a plethora of internal (genetic, epigenetic) and external (ECM, TME, growth actors, and cytokines) factors.3.3. Specific Features and Drivers of EMT in Squamous Cell Carcinomas.
Paper: Shooting at Moving and Hidden Targets—Tumour Cell Plasticity and the Notch Signalling Pathway in Head and Neck Squamous Cell Carcinomas. Joanna Kałafut, et al. Cancers (Basel). 2021 Dec;13(24):6219. PMC8699303, F7
Pathway figure: Shooting at Moving and Hidden Targets—Tumour Cell Plasticity and the Notch Signalling Pathway in Head and Neck Squamous Cell Carcinomas
